Organism: Homo sapiens

Regulation collected from pathway and interaction resources:
- PTPRD (Receptor-type tyrosine-protein phosphatase delta) acts on [this gene product] [Cellinker; PMID 32589946]
- PTPRS (Receptor-type tyrosine-protein phosphatase S) acts on [this gene product] [Cellinker; PMID 32589946]
- GLI1 (Transcription activator GLI1) induces transcription of [this gene product] [TFactS; PMID 19095649]

Intercellular roles and location: adhesion, cell adhesion, cell surface, cell surface ligand, ligand, plasma membrane, plasma membrane transmembrane, receptor, transmembrane, transmembrane predicted
NetPath pathways: Epidermal growth factor receptor (EGFR)

Target: SLITRK6
Identifier: Q9H5Y7
Protein name: SLIT and NTRK-like protein 6